Relations of Homo sapiens SNORA8 in Comparative Toxicogenomics Database, through Pathway Commons

SNORA8 is affected by 17beta-estradiol [PMID 23019147]; benzo[a]pyrene [PMID 27901495]; bisphenol A [PMID 30903817, 31601247]; chromium(6+) [PMID 30690063]; doxorubicin [PMID 29803840]; rotenone [PMID 29955902].